Increased, water retention in foot leads to Increased, foot detachment
Key event relationship 1175, AOP-Wiki
Upstream event: Increased, water retention in foot
Downstream event: Increased, foot detachment

Part of:
- 5-hydroxytryptamine transporter (5-HTT; SERT) inhibition leading to population decline (AOP 97)